Rapid Fatigue of Gait
Organism: Homo sapiens
Source: DisGeNet, disease

Members (3):
L1CAM, SOD1, TTC19